vicianin beta-glucosidase
KEGG ortholog K22279
Symbol: VH
EC: 3.2.1.119

[Functional classification]
* KEGG Orthology (KO) > Not Included in Pathway or Brite > Unclassified: metabolism > Enzymes with EC numbers
* Enzymes > 3. Hydrolases > 3.2  Glycosylases > 3.2.1  Glycosidases, i.e. enzymes that hydrolyse O- and S-glycosyl compounds > 3.2.1.119  vicianin beta-glucosidase

[Cross-references]
* GO: 0050392
* CAZy: GH1

[References]
* Ahn YO et al. Vicianin hydrolase is a novel cyanogenic beta-glycosidase specific to beta-vicianoside (6-O-alpha-L-arabinopyranosyl-beta-D-glucopyranoside) in seeds of Vicia angustifolia. Plant Cell Physiol 48:938-47 (2007) doi:10.1093/pcp/pcm065
